# PHF20 (PHD finger protein 20)

Organism: Homo sapiens
Source: CollecTRI
Content: signed transcription factor to target gene interactions collected from curated and text-mined resources

Targets with no sign in the literature, counted as activated by default (11):
- ERVK-11 (endogenous retrovirus group K member 11): ExTRI; PMID 7641696
- POU1F1 (POU class 1 homeobox 1): ExTRI; PMID 8370519
- GPS2 (G protein pathway suppressor 2): ExTRI; PMID 11217081
- CYP11A1 (cytochrome P450 family 11 subfamily A member 1): ExTRI; PMID 11349124
- PGK1 (phosphoglycerate kinase 1): ExTRI; PMID 9869418
- CDKN2A (cyclin dependent kinase inhibitor 2A): ExTRI; PMID 23452852
- GH1 (growth hormone 1): ExTRI; PMID 8370519
- CIITA (class II major histocompatibility complex transactivator): ExTRI; PMID 16600381
- TGFB1I1 (transforming growth factor beta 1 induced transcript 1): ExTRI; PMID 7929412
- KRAS (KRas proto-oncogene, GTPase): ExTRI; PMID 8816445
- HLA-E (major histocompatibility complex, class I, E): ExTRI; PMID 16600381
